# insulin-like growth factor-binding protein 7
KEGG ortholog K23580
Symbol: IGFBP7

## Diseases
Retinal arterial macroaneurysm with supravalvular pulmonic stenosis (H02642)

## Functional classification
KEGG Orthology (KO) > Brite Hierarchies > Protein families: genetic information processing > Membrane trafficking
Membrane trafficking > Endocytosis > Others > Insulin-like growth factor-binding proteins

## Genes in model organisms
Homo sapiens (human): IGFBP7
Mus musculus (house mouse): Igfbp7
Rattus norvegicus (rat): Igfbp7
Danio rerio (zebrafish): igfbp7

## Cross-references
GO: 0005520

## References
Murphy M et al. Identification and characterization of genes differentially expressed in meningiomas. Cell Growth Differ 4:715-22 (1993) PMID:7694637
